Organism: Pseudomonas aeruginosa PAO1
Location: Cytoplasmic
General function: metabolic process
Specific function: hydrolase activity

## Gene Ontology
Function: hydrolase activity
Process: metabolic process

Protein: probable hydrolase (PA2922)